# AT3G07180, GPI transamidase component PIG-S-related protein (Arabidopsis thaliana)

Lipid-related gene in the LIPID MAPS Proteome Database (LMP010445). Gene ID 819905. UniProt F4JDA6, Q8W4D7, F4JDA5.

GO process: attachment of GPI anchor to protein (IEA)
GO component: GPI-anchor transamidase complex (IEA)
Domains: Phosphatidylinositol-glycan biosynthesis class S protein